3-oxo-cis-dodec-5-enoyl-[acyl-carrier protein] (cpd15373) in ModelSEED biochemistry

formula C23H39N2O9PRS, charge -1, mass 551.0

BiGG 3ocddec5eACP

Formed in:
- Malonyl-acyl-carrierprotein- + cis-dec-3-enoyl-[acyl-carrier protein] <=> CO2 + ACP + 3-oxo-cis-dodec-5-enoyl-[acyl-carrier protein] (rxn07997, EC 2.3.1.41)
Consumed in:
- NADPH + H+ + 3-oxo-cis-dodec-5-enoyl-[acyl-carrier protein] <=> NADP + (R)-3-hydroxy-cis-dodec-5-enoyl-[acyl-carrier protein] (rxn07987, EC 1.1.1.100)